MNXR195788: reaction in the MetaNetX namespace

Reaction: 5-(2'-formylethyl)-4,6-dihydroxypicolinic acid + CO2 = H(+) + 5-(3'-carboxy-3'-oxopropyl)-4,6-dihydroxypicolinate
Mass and charge balanced.
Compounds:
- 5-(2'-formylethyl)-4,6-dihydroxypicolinic acid (MNXM1369505; chebi:2010), C9H9NO5, charge 0, SMILES O=CCCC1=C(O)C=C(C(=O)O)NC1=O
- CO2 (MNXM13; chebi:16526), CO2, charge 0, SMILES O=C=O
- H(+) (MNXM1; mnx:PROTON), H, charge 1, SMILES [H+]
- 5-(3'-carboxy-3'-oxopropyl)-4,6-dihydroxypicolinate (MNXM5549; chebi:2013), C10H8NO7, charge -1, SMILES O=C([O-])C1=CC(O)=C(CCC(=O)C(=O)O)C(=O)N1
EC numbers: 4.1.1

The same reaction in each source database:
- KEGG R04918: 5-(2'-Formylethyl)-4,6-dihydroxypicolinate + CO2 <=> 5-(3'-Carboxy-3'-oxopropyl)-4,6-dihydroxypicolinate
- MetaCyc RXN-22057: 5-(3-carboxy-3-oxopropyl)-4,6-dihydroxypyridine-2-carboxylate + H+ => 5-(2'-formylethyl)-4,6-dihydroxypicolinate + CO2
